NCOA6: innate immunity interactions
Curated in InnateDB. Organism: Homo sapiens.

- VDR physically associates with NCOA6 (physical association). transcriptional complementation assay, epithelial cell, cervical cancer cell line, PMID 10866662